Pathway figure: Simplified diagram illustrating the mTOR signaling pathway
Paper: The mTOR signaling pathway in the prefrontal cortex is compromised in major depressive disorder. Courtney S. Jernigan, et al. Prog Neuropsychopharmacol Biol Psychiatry. ;35(7):1774-1779. PMC3154612, Figure 1
Candidate Homo sapiens genes, from OCR of the figure and alias matching: PDK1, MTOR, EIF4E, EIF4B

Caption: Simplified diagram illustrating the mTOR signaling pathway. Neuronal receptors (NMDAR, mGluR, and TrkB) activate downstream signaling pathways, including PDK1, leading to mTOR activation. Activated mTOR phosphorylates p70S6K followed by p70S6K induced phosphorylation of eIF4B which promotes the initiation of protein translation. mTOR also phosphorylates and inactivates eukaryotic 4E-BP1 reducing its affinity for eIF4E and releasing eIF4E to facilitate translation initiation. Abbreviations: NMDAR, N-methyl-D-aspartate receptor; mGluR, metabotropic glutamate receptor; PSD-95, postsynaptic density-95 kDa; TrkB, tyrosine kinase B receptor; PDK1, phosphoinositide-dependent kinase 1; mTOR, mammalian target of rapamycin; p70S6K, p70 kDa ribosomal protein S6 kinase; eIF4B, eukaryotic initiation factor 4B; 4E-BP1, eukaryotic initiation factor 4E binding protein 1; eIF4E, eukaryotic initiation factor 4E. Diagram drawn using information from and .
